Curated chemical-gene interactions, Comparative Toxicogenomics Database
Organism: Clarias gariepinus

Effects on cell and tissue processes:
- [[beta-Glucans co-treated with Chlorpyrifos] results in decreased cholesterol homeostasis] which results in increased abundance of the compound, in Serum (PMID 32500495)
- Biological Products inhibits the reaction [[Chlorpyrifos results in decreased cholesterol homeostasis] which results in increased abundance of the compound], in Serum (PMID 32500495)
- [Chlorpyrifos results in decreased cholesterol homeostasis] which results in decreased abundance of the compound, in Blood (PMID 26994807)
- [Chlorpyrifos results in decreased cholesterol homeostasis] which results in increased abundance of the compound, in Serum (PMID 32500495)

Compound: Cholesterol (MeSH D002784)
